Automatic matches of the figure's words to Homo sapiens gene names (unchecked): RELB, IL6, IL2, IL11, FRK, IL21, STAT2, CYLD, NPAT, SET

Caption: Gene expression profiles of the C-type lectin receptor signaling pathway in the breast cancer group. The red and green colors mark the log2 (fold-change) of the corresponding genes. BCL3, BCL3 transcription coactivator; proIL-β, interleukin-1 β precursor; IL-1β, interleukin 1 β.
Paper: Identification of key pathways and genes shared between Crohn's disease and breast cancer using bioinformatics analysis. Jiang Zhou, et al. Oncol Lett. 2020 Oct;20(4):119. PMC7448569, F5
Pathway figure: Gene expression profiles of the C-type lectin receptor signaling pathway in the breast cancer group
